Caption: Analysis of combined effect of chemotherapy and Escin. Escin + gemcitabine, median-effect plot (a); Escin + gemcitabine, normalized isobologram (b); Escin + cisplatin, median plot effect (c), Escin + cisplatin, normalized isobologram (d).
Paper: Escin Chemosensitizes Human Pancreatic Cancer Cells and Inhibits the Nuclear Factor-kappaB Signaling Pathway. A. Rimmon, et al. Biochem Res Int. 2013;2013:251752. PMC3825277, F7
Pathway figure: Analysis of combined effect of chemotherapy and Escin
